MNXR202417: reaction in the MetaNetX namespace

Reaction: 2 reduced [adrenodoxin] (MNXM1091352) + 21-hydroxyprogesterone (MNXM730534) + O2 (MNXM735438) = 2 oxidized [adrenodoxin] (MNXM1091353) + 18-hydroxy-11-deoxycorticosterone (MNXM1379407) + H2O (WATER)
Not balanced or not checked.

The same reaction in each source database:
- Rhea 76151: 21-hydroxyprogesterone + 2 reduced [adrenodoxin] + O2 + 2 H(+) = 18-hydroxy-11-deoxycorticosterone + 2 oxidized [adrenodoxin] + H2O
